A lipid-related gene of Mus musculus (LIPID MAPS Proteome Database).

Function: Binds free fatty acids and their coenzyme A derivatives, bilirubin, and some other small molecules in the cytoplasm. May be involved in intracellular lipid transport. Also seems to bind selenium.
Similarity: Belongs to the calycin superfamily. Fatty-acid binding protein (FABP) family. {ECO:0000305}.
Subcellular Location: Cytoplasm.
KEGG pathways: Fat digestion and absorption; PPAR signaling pathway
Reactome pathways: PPARA activates gene expression
GO function: antioxidant activity (IEA); bile acid binding (IEA); chromatin binding (IDA); drug binding (IEA); fatty acid binding (ISO); long-chain fatty acid transporter activity (IEA); phospholipid binding (IEA)
GO process: cellular response to hydrogen peroxide (IEA); cellular response to hypoxia (IEA); intestinal absorption (IEA); negative regulation of apoptotic process (IEA); negative regulation of cysteine-type endopeptidase activity involved in apoptotic process (IEA); positive regulation of cell proliferation (IEA); positive regulation of fatty acid beta-oxidation (IEA); positive regulation of hydrolase activity (IEA)
GO component: apical cortex (IEA); cytoplasm (IDA); cytosol (IEA); extracellular vesicular exosome (IEA); nucleus (IDA); peroxisomal matrix (IEA)
Domains: Calycin; Calycin-like; Cytosolic fatty-acid binding; Lipocalin/cytosolic fatty-acid binding domain

The entry described above is Fabp1, fatty acid binding protein 1, liver (Mus musculus).